Pathway figure: Tumor and Metastasis Initiation by Chemokine Receptors
Paper: Regulation of Tumor and Metastasis Initiation by Chemokine Receptors. Anthony DiNatale, et al. J Cancer. 2022;13(11):3160-3176. PMC9475358, F2
Possible Homo sapiens genes, matched automatically to the figure's text: CXCL12, CXCR4, SMO
Possible Mus musculus genes, matched automatically to the figure's text: Cxcl12, Cxcr4, Shh, Smo, Jak2, Stat3

Caption: The chemokine CXCL12 is engaged by two different receptors, CXCR4 and CXCR7. CXCR4 downstream signaling regulates gene transcription, chemotaxis, cell survival, and proliferation. The signaling pathways activated upon CXCL12 binding to CXCR4 and subsequent recruitment of G proteins include PI3K-AKT, NF-κB and MAPK, whereas the JAK/STAT signaling pathway is recruited in a G-protein-independent manner. All these pathways support malignancy and stemness features. Unlike typical GPCRs, CXCR7 is generally not coupled to G proteins. This receptor can activate MAPK effectors via β-arrestin, whereas in some cell types it can form heterodimers with CXCR4 and act as a co-receptor. Additionally, CXCR7 has been proposed to scavenge excess CXCL12 through high-affinity binding and degradation, thus modulating ligand binding to CXCR4. Created with Biorender.com.
